PLC8, phosphoinositide phospholipase C8 (Arabidopsis thaliana)
============================================================

Lipid-related gene in the LIPID MAPS Proteome Database (LMP010852). Gene ID 823882. UniProt Q9STZ3.

Synonyms: ATPLC8; phosphatidylinositol-speciwc phospholipase C8; PLC8
Alternate names: phosphoinositide phospholipase C8
EC Number: 3.1.4.11
Catalytic Activity: 1-phosphatidyl-1D-myo-inositol 4,5- bisphosphate + H(2)O = 1D-myo-inositol 1,4,5-trisphosphate + diacylglycerol.
Cofactor: Name=Ca(2+); Xref=ChEBI:CHEBI:29108;
Function: The production of the second messenger molecules diacylglycerol (DAG) and inositol 1,4,5-trisphosphate (IP3) is mediated by activated phosphatidylinositol-specific phospholipase C enzymes. {ECO:0000250}.
Similarity: Contains 1 C2 domain. {ECO:0000255 PROSITE- ProRule:PRU00041}.
Similarity: Contains 1 PI-PLC X-box domain. {ECO:0000255 PROSITE- ProRule:PRU00270}.
Similarity: Contains 1 PI-PLC Y-box domain. {ECO:0000255 PROSITE- ProRule:PRU00271}.
Subcellular Location: Cell membrane {ECO:0000250}; Peripheral membrane protein {ECO:0000250}.
Tissue Specificity: Expressed in leaves, roots, flowers and siliques. {ECO:0000269 Ref.6}.
Reactome pathways: Acetylcholine regulates insulin secretion; Fatty Acids bound to GPR40 (FFAR1) regulate insulin secretion; GPVI-mediated activation cascade; Signaling by FGFR1 fusion mutants
GO function: phosphatidylinositol phospholipase C activity (IEA); signal transducer activity (IEA)
GO process: intracellular signal transduction (IEA); lipid catabolic process (IEA)
GO component: plasma membrane (IEA)
Domains: C2 domain; PLC-like phosphodiesterase, TIM beta/alpha-barrel domain; Phosphoinositide phospholipase C family; Phospholipase C, phosphatidylinositol-specific , X domain; Phospholipase C, phosphatidylinositol-specific, Y domain